# mek1

Organism: Schizosaccharomyces pombe
Source: Gene Ontology annotations (PomBase)

Targets (4):
- cdc25 (SPAC24H6.05), protein tyrosine phosphatase Cdc25: target of protein serine/threonine kinase activity, author statement, PMID 12482912
- rdh54 (SPAC22F3.03c), ATP-dependent DNA translocase Rdh54: target of protein serine/threonine kinase activity, direct assay, during or as part of meiosis I cell cycle phase, positive regulation of reciprocal meiotic recombination, PMID 21084840
- mek1 (SPAC14C4.03), meiosis-specific serine/threonine protein kinase: target of protein serine/threonine kinase activity, direct assay, PMID 21084840
- mus81 (SPCC4G3.05c), Holliday junction resolvase subunit Mus81: target of protein serine/threonine kinase activity, direct assay, PMID 21084840

Regulator gene: SPAC14C4.03, meiosis-specific serine/threonine protein kinase
